Organism: Homo sapiens
Source: DIANA-TarBase

Experimentally supported targets (139):
ABHD17C, ACKR3, ADAM9, ADAR, ADORA2B, AHNAK, AMOTL2, ANKHD1-EIF4EBP3, ANXA4, APP, ARHGEF7, ASAP2, ATN1, ATP13A3, ATP9A, BEX3, BTBD7, CAPRIN1, CBX5, CCDC28A, CCN1, CCND1, CDS1, CENPF, CHD8,
COL8A1, CPXM2, CYLD, DCHS1, DDX3X, DDX3Y, DIDO1, DNAAF9, DOCK10, DST, EIF3L, EPAS1, FAM47E-STBD1, FBXO22, FGF5, FNIP1, FSCN1, GAPVD1, GFPT1, GLI3, GLRB, GOLGB1, GOLM2, HIPK1, HK1,
HK2, HSP90AA1, IFI30, IPO5, IQCC, ITGA3, KLHL29, LAPTM4B, LARP4, LATS1, LIN7C, LUM, LUZP1, MAFF, MAGED2, MAP4K5, MCL1, MICAL2, MTDH, NAT10, NCOA3, NPIPB11, NR1D1, NUDT21, OGA,
PAPOLA, PDE4DIP, PER2, PGD, PID1, PJA1, PLEKHH1, PPP1R12A, PRRC2C, PXDN, RAB11FIP5, RACK1, RARS1, RHOB, RNF19A, RNF213, RORA, RP5-850E9.3, RPL22L1, RTRAF, SCRN1, SEC22A, SEC24A, SECISBP2L, SEZ6L,
SF3B5, SHC1, SKIC3, SOCS5, SP1, SPARC, STARD7, STAT4, STAT6, STMN1, SUPT5H, TAF1, TBC1D8, TESK1, THRB, TMEM116, TMEM59, TOPORS, TRIP11, TSHZ2, TSN, TUBB2A, TXNDC9, UGCG, UPF2,
VCPIP1, VIM, WBP11, WDR76, YPEL5, ZBTB38, ZDHHC4, ZDHHC9, ZNF106, ZNF317, ZNF583, ZNF655, ZSCAN29, ZYG11B

microRNA: hsa-miR-127-5p
